Ubiquinone
Mus musculus, Comparative Toxicogenomics Database, MeSH D014451

Interactions in context:
- 2-cyano-3-hydroxy-N-(4-(trifluoromethyl)phenyl)-2-hepten-6-ynamide inhibits the reaction [Ubiquinone affects the reaction [DHODH protein results in increased oxidation of 4,5-dihydroorotic acid]] (PMID 11248707)
- teriflunomide inhibits the reaction [Ubiquinone affects the reaction [DHODH protein results in increased oxidation of 4,5-dihydroorotic acid]] (PMID 11248707)
- Ubiquinone affects the reaction [DHODH protein results in increased oxidation of 4,5-dihydroorotic acid] (PMID 11248707)
- X 910279 inhibits the reaction [Ubiquinone affects the reaction [DHODH protein results in increased oxidation of 4,5-dihydroorotic acid]] (PMID 11248707)
- PPARA protein affects the reaction [Diethylhexyl Phthalate affects the abundance of Ubiquinone] (PMID 10731415)
- XRCC1 gene mutant form results in decreased reduction of Ubiquinone (PMID 30998386)
- XRCC1 results in decreased oxidation of Ubiquinone (PMID 30998386)
